Induction of Apoptosis by Isoalantolactone in Human Hepatocellular Carcinoma Hep3B Cells through Activation of the ROS-Dependent JNK Signaling Pathway
Induction of Apoptosis by Isoalantolactone in Human Hepatocellular Carcinoma Hep3B Cells through Activation of the ROS-Dependent JNK Signaling Pathway. Min Yeong Kim, et al. Pharmaceutics. 2021 Oct;13(10):1627. PMC8540929, F6

Graphical diagram denoting the mechanism of IALT-induced apoptosis in human HCC Hep3B cells. Exposure to IALT induces ROS-mediated activation of JNK and promotes the activation of extrinsic and intrinsic apoptosis pathways. Therefore, ROS act as upstream regulators of the JNK signaling pathway for apoptosis induction.

Possible Homo sapiens genes, matched automatically to the figure's text: TNFRSF10B, HLA-DRB4, TNFRSF10A, FAS, FASN, CASP1, CASP2, CASP4, CASP5, CASP6, CASP8, CASP9, CASP10, CASP12, CASP14, CASP3, CASP7, MAPK8, MAPK9, MAPK10, BCL2, BAX, PARP1, COL11A2, PARP2, PARP3, PARP4, PARP6, PARP8, PARP9, PARP10, PARP11, PARP12, PARP14, PARP15, PARP16, TNKS, TNKS2, TIPARP, XK, NLRP1, MMP1, MMP2, MMP3, MMP7, MMP8, MMP9, MMP10, MMP11, MMP12, MMP13, MMP14, MMP15, MMP16, MMP17, MMP19, MMP20, MMP21, MMP23B, MMP24, MMP25, MMP26, MMP27, MMP28
